MNXR188930: Trehalose transport via PEP:Pyr PTS

Reaction: alpha,alpha-trehalose (MNXM1364185) [side 1] + phosphoenolpyruvate (MNXM73) [side 2] = pyruvate (MNXM23) [side 2] + alpha,alpha-trehalose 6-phosphate (MNXM448) [side 2]
Mass and charge balanced. Transport between compartments.
EC numbers: 2.7.1.69 (Transferred entry: 2.7.1.191, 2.7.1.192, 2.7.1.193, 2.7.1.194, 2.7.1.195, 2.7.1.196, 2.7.1.197, 2.7.1.198, 2.7.1.199, 2.7.1.200, 2.7.1.201, 2.7.1.202, 2.7.1.203, 2.7.1.204, 2.7.1.205, 2.7.1.206, 2.7.1.207 and 2.7.1.208)

The same reaction in each source database:
- BiGG TREpts (Trehalose transport via PEP:Pyr PTS): Pyruvate [cytosol] + Alpha,alpha'-Trehalose 6-phosphate [cytosol] = Phosphoenolpyruvate [cytosol] + Trehalose [extracellular]
- BiGG TREptspp (Trehalose transport via PEP:Pyr PTS (periplasm)): Pyruvate [cytosol] + Alpha,alpha'-Trehalose 6-phosphate [cytosol] = Phosphoenolpyruvate [cytosol] + Trehalose [periplasm]
- ModelSEED rxn02005 (trehalose transport via PEP:Pyr PTS; TREpts; sucrose-specific PTS system IIBC component; trehalose phosphotransferase system): Phosphoenolpyruvate [inside] + TRHL [outside] = Pyruvate [inside] + Trehalose 6-phosphate [inside]
- ModelSEED rxn09322 (trehalose phosphotransferase system; TRANS-RXN-168.cp; sucrose-specific PTS system IIBC component; trehalose transport via PEP:Pyr PTS): Phosphoenolpyruvate [inside] + TRHL [outside] = Pyruvate [inside] + Trehalose 6-phosphate [inside]
- VMH TREpts: Phosphoenolpyruvate [cytosol] + Trehalose [extracellular] => Pyruvate [cytosol] + alpha,alpha-Trehalose 6-phosphate [cytosol]
- VMH TREptspp: Phosphoenolpyruvate [cytosol] + Trehalose [periplasm] => Pyruvate [cytosol] + alpha,alpha-Trehalose 6-phosphate [cytosol]
